Organism: Ascobolus immersus

Sub-pathway: S-adenosyl-L-methionine from L-methionine
Step 1 of 1: S-adenosylmethionine synthase, UniProt P50304, EC 2.5.1.6
  L-methionine + ATP + H2O = S-adenosyl-L-methionine + phosphate + diphosphate [RHEA:21080]
  Cofactors: Mg(2+), K(+)
  Function: Catalyzes the formation of S-adenosylmethionine from methionine and ATP. The reaction comprises two steps that are both catalyzed by the same enzyme: formation of S-adenosylmethionine (AdoMet) and triphosphate, and subsequent hydrolysis of the triphosphate.
  Evidence for the pathway: by similarity

Pathway: S-adenosyl-L-methionine biosynthesis (amino-acid biosynthesis) in Ascobolus immersus.
